CAMTA1 (Homo sapiens): relations recorded in Comparative Toxicogenomics Database
This database curates links between chemicals and genes. Its gene-to-gene pairs are inferred by rule, often only because both genes are linked to the same chemical, so the cited papers may not show a direct effect.

CAMTA1 is affected by 2-methylcholine [PMID 21179406]; 4,4'-sulfonyldiphenol [PMID 31601247, 31683443]; 5-aza-2'-deoxycytidine [PMID 23300844]; Aflatoxin B2 alpha [PMID 30157460]; Arsenic [PMID 26771251]; CGP 52608 [PMID 28238834]; Nor-9-carboxy-delta9-THC [PMID 30521419]; Silver [PMID 26014281]; Zinc deficiency [PMID 18593933]; aflatoxin B1 [PMID 27153756, 30157460]; aldehyde [PMID 25014914]; all-trans-retinoic acid [PMID 21934132]; aristolochic acid A [PMID 33212167]; benzo[a]pyrene [PMID 27901495, 30157460]; benzo[e]pyrene [PMID 30157460]; bisphenol A [PMID 31601247]; butanal [PMID 26079696]; cisplatin [PMID 23300844]; cyclosporin A [PMID 25562108]; doxorubicin [PMID 29803840]; ethyl methanesulfonate [PMID 23649840]; formaldehyde [PMID 23649840]; fulvestrant [PMID 31601247]; methapyrilene [PMID 30157460]; methyl methanesulfonate [PMID 23649840].
CAMTA1 is affected by methylmercury chloride [PMID 28001369]; naphthoquinone [PMID 23811387]; paracetamol [PMID 22230336, 33387578]; pentanal [PMID 26079696]; propanal [PMID 26079696]; silicon dioxide [PMID 23806026, 25351596, 25895662]; sodium arsenite [PMID 29319823]; sunitinib [PMID 31533062]; testosterone [PMID 21475673]; trichostatin A [PMID 24935251]; valproic acid [PMID 24935251, 25979313, 29154799].
CAMTA1 is in a complex with RORA.